Possible Homo sapiens genes, matched automatically to the figure's text: MAPK14, MAPK11, MAPK10, MAP1LC3A, CASP12, CASP14, CASP1, CASP7, CASP3, CASP4, CASP5, CASP2, CASP9, CASP10, MAPK8, CASP6, MAPK9, MAPK13, MAPK12, CASP8

Caption: NMP induced apoptosis in NSCLC cells by dual pathways. An illustration demonstrating the summary of NMP actions on apoptosis in NSCLC cells. (Left) NMP inhibited late-staged autophagy flux by inhibiting acidification of early lysosome. (Right) NMP stimulated mitochondrial fission and fragmentation, leading to ROS and cytochrome C leakage. Cytochrome C is a risk factor to promote apoptosis. Excessive ROS accumulation further damages mitochondria, thus NMP could induce an effective apoptotic effect on tumor cells by promoting mitochondrial-dependent apoptosis and inhibiting autophagy in NSCLC cells in parallel.
Paper: N-Methylparoxetine Blocked Autophagic Flux and Induced Apoptosis by Activating ROS-MAPK Pathway in Non-Small Cell Lung Cancer Cells. Kun Wang, et al. Int J Mol Sci. 2019 Jul;20(14):3415. PMC6678301, Figure 9
Pathway figure: NMP induced apoptosis in NSCLC cells by dual pathways
